Furaldehyde (part 1 of 9)
Homo sapiens, Comparative Toxicogenomics Database, MeSH D005662

Furaldehyde results in increased expression of mRNA:
- CXCL8, HMOX1, PTGS2 (PMID 38598786)

Interactions in context:
- [pyrogallol 1,3-dimethyl ether co-treated with Furaldehyde] results in increased expression of and affects the localization of A2ML1 protein (PMID 38598786)
- [Sodium Chloride co-treated with Furaldehyde] results in increased expression of A2ML1 protein (PMID 38598786)
- [Sodium Chloride co-treated with Furaldehyde] results in increased expression of and affects the localization of A2ML1 protein (PMID 38598786)
- [Sodium Chloride co-treated with Furaldehyde] results in decreased expression of and affects the localization of ABCC1 protein (PMID 38598786)
- [Sodium Chloride co-treated with Furaldehyde] results in increased expression of and affects the localization of ABCE1 protein (PMID 38598786)
- [Furaldehyde co-treated with pyrogallol 1,3-dimethyl ether] results in decreased expression of ABI1 protein (PMID 38598786)
- [Sodium Chloride co-treated with Furaldehyde] results in decreased expression of and affects the localization of ABI1 protein (PMID 38598786)
- [Sodium Chloride co-treated with Furaldehyde] results in decreased expression of and affects the localization of ABLIM1 protein (PMID 38598786)
- [Sodium Chloride co-treated with Furaldehyde] results in decreased expression of ACACA protein (PMID 38598786)
- [Sodium Chloride co-treated with Furaldehyde] results in increased expression of and affects the localization of ACACA protein (PMID 38598786)
- [pyrogallol 1,3-dimethyl ether co-treated with Furaldehyde] results in decreased expression of and affects the localization of ACAD9 protein (PMID 38598786)
- [pyrogallol 1,3-dimethyl ether co-treated with Furaldehyde] results in increased expression of and affects the localization of ACADVL protein (PMID 38598786)
- [Sodium Chloride co-treated with Furaldehyde] results in increased expression of and affects the localization of ACADVL protein (PMID 38598786)
- [Sodium Chloride co-treated with Furaldehyde] results in decreased expression of ACAT1 protein (PMID 38598786)
- [Sodium Chloride co-treated with Furaldehyde] results in increased expression of ACAT2 protein (PMID 38598786)
- [Sodium Chloride co-treated with Furaldehyde] results in increased expression of and affects the localization of ACLY protein (PMID 38598786)
- [Furaldehyde co-treated with pyrogallol 1,3-dimethyl ether] results in increased expression of ACO2 protein (PMID 38598786)
- [Sodium Chloride co-treated with Furaldehyde] results in increased expression of and affects the localization of ACO2 protein (PMID 38598786)
- [Sodium Chloride co-treated with Furaldehyde] results in decreased expression of ACOT13 protein (PMID 38598786)
- [Sodium Chloride co-treated with Furaldehyde] results in increased expression of and affects the localization of ACOT7 protein (PMID 38598786)
- [Sodium Chloride co-treated with Furaldehyde] results in decreased expression of ACOT9 protein (PMID 38598786)
- [Sodium Chloride co-treated with Furaldehyde] results in increased expression of and affects the localization of ACP1 protein (PMID 38598786)
- [Furaldehyde co-treated with pyrogallol 1,3-dimethyl ether] results in decreased expression of ACSL1 protein (PMID 38598786)
- [Sodium Chloride co-treated with Furaldehyde] results in decreased expression of ACSL1 protein (PMID 38598786)
- [Sodium Chloride co-treated with Furaldehyde] results in increased expression of and affects the localization of ACSL1 protein (PMID 38598786)
- [Sodium Chloride co-treated with Furaldehyde] results in decreased expression of ACSL3 protein (PMID 38598786)
- [Furaldehyde co-treated with pyrogallol 1,3-dimethyl ether] results in increased expression of ACTBL2 protein (PMID 38598786)
- [pyrogallol 1,3-dimethyl ether co-treated with Furaldehyde] results in decreased expression of and affects the localization of ACTBL2 protein (PMID 38598786)
- [Sodium Chloride co-treated with Furaldehyde] results in increased expression of and affects the localization of ACTBL2 protein (PMID 38598786)
- [pyrogallol 1,3-dimethyl ether co-treated with Furaldehyde] results in decreased expression of and affects the localization of ACTN1 protein (PMID 38598786)
- [Sodium Chloride co-treated with Furaldehyde] results in decreased expression of and affects the localization of ACTN4 protein (PMID 38598786)
- [Sodium Chloride co-treated with Furaldehyde] results in increased expression of ACTN4 protein (PMID 38598786)
- [Sodium Chloride co-treated with Furaldehyde] results in increased expression of and affects the localization of ACTR1A protein (PMID 38598786)
- [Sodium Chloride co-treated with Furaldehyde] results in increased expression of and affects the localization of ACTR2 protein (PMID 38598786)
- [Sodium Chloride co-treated with Furaldehyde] results in increased expression of and affects the localization of ACTR3 protein (PMID 38598786)
- [pyrogallol 1,3-dimethyl ether co-treated with Furaldehyde] results in decreased expression of and affects the localization of ADH5 protein (PMID 38598786)
- [Sodium Chloride co-treated with Furaldehyde] results in increased expression of and affects the localization of ADH5 protein (PMID 38598786)
- [Sodium Chloride co-treated with Furaldehyde] results in decreased expression of and affects the localization of AFDN protein (PMID 38598786)
- [pyrogallol 1,3-dimethyl ether co-treated with Furaldehyde] results in increased expression of and affects the localization of AHCY protein (PMID 38598786)
- [Sodium Chloride co-treated with Furaldehyde] results in increased expression of and affects the localization of AHCY protein (PMID 38598786)
- [Furaldehyde co-treated with pyrogallol 1,3-dimethyl ether] results in decreased expression of AHNAK protein (PMID 38598786)
- [pyrogallol 1,3-dimethyl ether co-treated with Furaldehyde] results in decreased expression of and affects the localization of AHNAK protein (PMID 38598786)
- [Sodium Chloride co-treated with Furaldehyde] results in decreased expression of AHNAK protein (PMID 38598786)
- [Sodium Chloride co-treated with Furaldehyde] results in decreased expression of and affects the localization of AHNAK protein (PMID 38598786)
- [Furaldehyde co-treated with pyrogallol 1,3-dimethyl ether] results in decreased expression of AHNAK2 protein (PMID 38598786)
- [Furaldehyde co-treated with pyrogallol 1,3-dimethyl ether] results in decreased expression of AIMP1 protein (PMID 38598786)
- [pyrogallol 1,3-dimethyl ether co-treated with Furaldehyde] results in increased expression of and affects the localization of AIMP1 protein (PMID 38598786)
- [Sodium Chloride co-treated with Furaldehyde] results in decreased expression of AIMP1 protein (PMID 38598786)
- [Sodium Chloride co-treated with Furaldehyde] results in increased expression of and affects the localization of AIMP1 protein (PMID 38598786)
- [Sodium Chloride co-treated with Furaldehyde] results in increased expression of and affects the localization of AK1 protein (PMID 38598786)
- [Sodium Chloride co-treated with Furaldehyde] results in increased expression of and affects the localization of AK2 protein (PMID 38598786)
- [Furaldehyde co-treated with pyrogallol 1,3-dimethyl ether] results in increased expression of AK3 protein (PMID 38598786)
- [Sodium Chloride co-treated with Furaldehyde] results in increased expression of and affects the localization of AK3 protein (PMID 38598786)
- [pyrogallol 1,3-dimethyl ether co-treated with Furaldehyde] results in decreased expression of and affects the localization of AKR1A1 protein (PMID 38598786)
- [Sodium Chloride co-treated with Furaldehyde] results in increased expression of AKR1A1 protein (PMID 38598786)
- [Sodium Chloride co-treated with Furaldehyde] results in increased expression of and affects the localization of AKR1A1 protein (PMID 38598786)
- [Sodium Chloride co-treated with Furaldehyde] results in decreased expression of AKR1C2 protein (PMID 38598786)
- [Sodium Chloride co-treated with Furaldehyde] results in increased expression of and affects the localization of AKR1C2 protein (PMID 38598786)
- [pyrogallol 1,3-dimethyl ether co-treated with Furaldehyde] results in increased expression of and affects the localization of AKR7A2 protein (PMID 38598786)
- [Sodium Chloride co-treated with Furaldehyde] results in increased expression of and affects the localization of AKR7A2 protein (PMID 38598786)
- [Furaldehyde co-treated with pyrogallol 1,3-dimethyl ether] results in increased expression of ALB protein (PMID 38598786)
- [pyrogallol 1,3-dimethyl ether co-treated with Furaldehyde] results in increased expression of and affects the localization of ALDH1A3 protein (PMID 38598786)
- [Sodium Chloride co-treated with Furaldehyde] results in increased expression of and affects the localization of ALDH1A3 protein (PMID 38598786)
- [pyrogallol 1,3-dimethyl ether co-treated with Furaldehyde] results in increased expression of and affects the localization of ALDH3A2 protein (PMID 38598786)
- [Sodium Chloride co-treated with Furaldehyde] results in increased expression of and affects the localization of ALDH3A2 protein (PMID 38598786)
- [pyrogallol 1,3-dimethyl ether co-treated with Furaldehyde] results in increased expression of and affects the localization of ALDH9A1 protein (PMID 38598786)
- [Sodium Chloride co-treated with Furaldehyde] results in increased expression of and affects the localization of ALDH9A1 protein (PMID 38598786)
- [pyrogallol 1,3-dimethyl ether co-treated with Furaldehyde] results in increased expression of and affects the localization of ALDOA protein (PMID 38598786)
- [Sodium Chloride co-treated with Furaldehyde] results in increased expression of and affects the localization of ALDOA protein (PMID 38598786)
- [pyrogallol 1,3-dimethyl ether co-treated with Furaldehyde] results in increased expression of and affects the localization of ALDOC protein (PMID 38598786)
- [Sodium Chloride co-treated with Furaldehyde] results in increased expression of ALDOC protein (PMID 38598786)
- [Sodium Chloride co-treated with Furaldehyde] results in increased expression of and affects the localization of ALDOC protein (PMID 38598786)
- [pyrogallol 1,3-dimethyl ether co-treated with Furaldehyde] results in decreased expression of and affects the localization of ALOX15B protein (PMID 38598786)
- [Sodium Chloride co-treated with Furaldehyde] results in decreased expression of ANKRD22 protein (PMID 38598786)
- [Sodium Chloride co-treated with Furaldehyde] results in decreased expression of and affects the localization of ANXA1 protein (PMID 38598786)
- [Sodium Chloride co-treated with Furaldehyde] results in decreased expression of and affects the localization of ANXA11 protein (PMID 38598786)
- [Sodium Chloride co-treated with Furaldehyde] results in decreased expression of ANXA11 protein (PMID 38598786)
- [pyrogallol 1,3-dimethyl ether co-treated with Furaldehyde] results in increased expression of and affects the localization of ANXA2 protein (PMID 38598786)
- [Sodium Chloride co-treated with Furaldehyde] results in increased expression of and affects the localization of ANXA2 protein (PMID 38598786)
- [Sodium Chloride co-treated with Furaldehyde] results in increased expression of and affects the localization of ANXA3 protein (PMID 38598786)
- [pyrogallol 1,3-dimethyl ether co-treated with Furaldehyde] results in increased expression of and affects the localization of ANXA4 protein (PMID 38598786)
- [pyrogallol 1,3-dimethyl ether co-treated with Furaldehyde] results in increased expression of and affects the localization of ANXA5 protein (PMID 38598786)
- [Sodium Chloride co-treated with Furaldehyde] results in increased expression of and affects the localization of ANXA5 protein (PMID 38598786)
- [Sodium Chloride co-treated with Furaldehyde] results in decreased expression of and affects the localization of ANXA7 protein (PMID 38598786)
- [Sodium Chloride co-treated with Furaldehyde] results in increased expression of ANXA7 protein (PMID 38598786)
- [pyrogallol 1,3-dimethyl ether co-treated with Furaldehyde] results in increased expression of and affects the localization of ANXA8L1 protein (PMID 38598786)
- [Sodium Chloride co-treated with Furaldehyde] results in decreased expression of and affects the localization of ANXA8L1 protein (PMID 38598786)
- [pyrogallol 1,3-dimethyl ether co-treated with Furaldehyde] results in decreased expression of and affects the localization of ANXA9 protein (PMID 38598786)
- [Sodium Chloride co-treated with Furaldehyde] results in increased expression of and affects the localization of ANXA9 protein (PMID 38598786)
- [Furaldehyde co-treated with pyrogallol 1,3-dimethyl ether] results in decreased expression of AP1B1 protein (PMID 38598786)
- [Sodium Chloride co-treated with Furaldehyde] results in decreased expression of and affects the localization of AP1B1 protein (PMID 38598786)
- [Sodium Chloride co-treated with Furaldehyde] results in decreased expression of AP1B1 protein (PMID 38598786)
- [pyrogallol 1,3-dimethyl ether co-treated with Furaldehyde] results in increased expression of and affects the localization of AP1G1 protein (PMID 38598786)
- [Sodium Chloride co-treated with Furaldehyde] results in decreased expression of AP2A1 protein (PMID 38598786)
- [Sodium Chloride co-treated with Furaldehyde] results in increased expression of and affects the localization of AP2A1 protein (PMID 38598786)
- [pyrogallol 1,3-dimethyl ether co-treated with Furaldehyde] results in increased expression of and affects the localization of AP2M1 protein (PMID 38598786)
- [Sodium Chloride co-treated with Furaldehyde] results in decreased expression of AP2M1 protein (PMID 38598786)
- [Sodium Chloride co-treated with Furaldehyde] results in increased expression of APEH protein (PMID 38598786)
- [Sodium Chloride co-treated with Furaldehyde] results in increased expression of APEX1 protein (PMID 38598786)
- [Sodium Chloride co-treated with Furaldehyde] results in decreased expression of and affects the localization of APOL2 protein (PMID 38598786)
- [Sodium Chloride co-treated with Furaldehyde] results in decreased expression of APOL2 protein (PMID 38598786)
- [Furaldehyde co-treated with pyrogallol 1,3-dimethyl ether] results in decreased expression of ARCN1 protein (PMID 38598786)
- [Sodium Chloride co-treated with Furaldehyde] results in decreased expression of ARCN1 protein (PMID 38598786)
- [pyrogallol 1,3-dimethyl ether co-treated with Furaldehyde] results in decreased expression of and affects the localization of ARF4 protein (PMID 38598786)
- [Sodium Chloride co-treated with Furaldehyde] results in decreased expression of and affects the localization of ARF4 protein (PMID 38598786)
- [pyrogallol 1,3-dimethyl ether co-treated with Furaldehyde] results in decreased expression of and affects the localization of ARF6 protein (PMID 38598786)
- [Sodium Chloride co-treated with Furaldehyde] results in decreased expression of and affects the localization of ARHGAP1 protein (PMID 38598786)
- [Sodium Chloride co-treated with Furaldehyde] results in increased expression of ARHGDIA protein (PMID 38598786)
- [Furaldehyde co-treated with pyrogallol 1,3-dimethyl ether] results in decreased expression of ARHGEF1 protein (PMID 38598786)
- [Sodium Chloride co-treated with Furaldehyde] results in decreased expression of ARHGEF1 protein (PMID 38598786)
- [Sodium Chloride co-treated with Furaldehyde] results in increased expression of and affects the localization of ARHGEF1 protein (PMID 38598786)
- [Sodium Chloride co-treated with Furaldehyde] results in decreased expression of and affects the localization of ARL8B protein (PMID 38598786)
- [Sodium Chloride co-treated with Furaldehyde] results in increased expression of and affects the localization of ARPC1B protein (PMID 38598786)
- [Sodium Chloride co-treated with Furaldehyde] results in increased expression of and affects the localization of ARPC2 protein (PMID 38598786)
- [Sodium Chloride co-treated with Furaldehyde] results in increased expression of and affects the localization of ARPC3 protein (PMID 38598786)
- [Sodium Chloride co-treated with Furaldehyde] results in increased expression of ARPC5 protein (PMID 38598786)
- [Sodium Chloride co-treated with Furaldehyde] results in increased expression of and affects the localization of ASCC3 protein (PMID 38598786)
- [Sodium Chloride co-treated with Furaldehyde] results in increased expression of and affects the localization of ASNS protein (PMID 38598786)
- [Sodium Chloride co-treated with Furaldehyde] results in decreased expression of ASS1 protein (PMID 38598786)
- [pyrogallol 1,3-dimethyl ether co-treated with Furaldehyde] results in increased expression of and affects the localization of ATIC protein (PMID 38598786)
- [Sodium Chloride co-treated with Furaldehyde] results in decreased expression of ATIC protein (PMID 38598786)
- [Furaldehyde co-treated with pyrogallol 1,3-dimethyl ether] results in decreased expression of ATL3 protein (PMID 38598786)
- [Sodium Chloride co-treated with Furaldehyde] results in decreased expression of ATL3 protein (PMID 38598786)
- [Furaldehyde co-treated with pyrogallol 1,3-dimethyl ether] results in decreased expression of ATP1A1 protein (PMID 38598786)
- [Sodium Chloride co-treated with Furaldehyde] results in decreased expression of and affects the localization of ATP1A1 protein (PMID 38598786)
- [Sodium Chloride co-treated with Furaldehyde] results in increased expression of ATP1A1 protein (PMID 38598786)
- [Sodium Chloride co-treated with Furaldehyde] results in decreased expression of and affects the localization of ATP1B3 protein (PMID 38598786)
- [Sodium Chloride co-treated with Furaldehyde] results in decreased expression of ATP2A1 protein (PMID 38598786)
- [Furaldehyde co-treated with pyrogallol 1,3-dimethyl ether] results in decreased expression of ATP2B4 protein (PMID 38598786)
- [Sodium Chloride co-treated with Furaldehyde] results in decreased expression of and affects the localization of ATP2B4 protein (PMID 38598786)
- [pyrogallol 1,3-dimethyl ether co-treated with Furaldehyde] results in increased expression of and affects the localization of ATP5F1A protein (PMID 38598786)
- [Sodium Chloride co-treated with Furaldehyde] results in increased expression of and affects the localization of ATP5F1A protein (PMID 38598786)
- [pyrogallol 1,3-dimethyl ether co-treated with Furaldehyde] results in increased expression of and affects the localization of ATP5F1B protein (PMID 38598786)
- [Sodium Chloride co-treated with Furaldehyde] results in increased expression of and affects the localization of ATP5F1B protein (PMID 38598786)
- [Furaldehyde co-treated with pyrogallol 1,3-dimethyl ether] results in increased expression of ATP5F1D protein (PMID 38598786)
- [Sodium Chloride co-treated with Furaldehyde] results in increased expression of ATP5PB protein (PMID 38598786)
- [pyrogallol 1,3-dimethyl ether co-treated with Furaldehyde] results in increased expression of and affects the localization of ATP5PO protein (PMID 38598786)
- [Sodium Chloride co-treated with Furaldehyde] results in increased expression of and affects the localization of ATP5PO protein (PMID 38598786)
- [Sodium Chloride co-treated with Furaldehyde] results in increased expression of and affects the localization of ATP6V1A protein (PMID 38598786)
- [pyrogallol 1,3-dimethyl ether co-treated with Furaldehyde] results in increased expression of and affects the localization of ATP6V1B2 protein (PMID 38598786)
- [pyrogallol 1,3-dimethyl ether co-treated with Furaldehyde] results in increased expression of and affects the localization of ATP6V1E1 protein (PMID 38598786)
- [Sodium Chloride co-treated with Furaldehyde] results in increased expression of and affects the localization of ATXN2L protein (PMID 38598786)
- [Furaldehyde co-treated with pyrogallol 1,3-dimethyl ether] results in decreased expression of BAG3 protein (PMID 38598786)
- [Sodium Chloride co-treated with Furaldehyde] results in decreased expression of and affects the localization of BAG3 protein (PMID 38598786)
- [Sodium Chloride co-treated with Furaldehyde] results in increased expression of BAG3 protein (PMID 38598786)
- [Sodium Chloride co-treated with Furaldehyde] results in decreased expression of and affects the localization of BAIAP2 protein (PMID 38598786)
- [Sodium Chloride co-treated with Furaldehyde] results in increased expression of BAIAP2 protein (PMID 38598786)
- [Sodium Chloride co-treated with Furaldehyde] results in decreased expression of and affects the localization of BASP1 protein (PMID 38598786)
- [Sodium Chloride co-treated with Furaldehyde] results in increased expression of BASP1 protein (PMID 38598786)
- [Sodium Chloride co-treated with Furaldehyde] results in decreased expression of and affects the localization of BCAP31 protein (PMID 38598786)
- [Sodium Chloride co-treated with Furaldehyde] results in increased expression of BLVRB protein (PMID 38598786)
- [Sodium Chloride co-treated with Furaldehyde] results in decreased expression of and affects the localization of BSG protein (PMID 38598786)
- [Sodium Chloride co-treated with Furaldehyde] results in decreased expression of and affects the localization of BTF3 protein (PMID 38598786)
- [Sodium Chloride co-treated with Furaldehyde] results in increased expression of BTF3 protein (PMID 38598786)
- [Furaldehyde co-treated with pyrogallol 1,3-dimethyl ether] results in decreased expression of BZW1 protein (PMID 38598786)
- [Sodium Chloride co-treated with Furaldehyde] results in increased expression of and affects the localization of BZW1 protein (PMID 38598786)
- [Sodium Chloride co-treated with Furaldehyde] results in increased expression of C19ORF33 protein (PMID 38598786)
- [Sodium Chloride co-treated with Furaldehyde] results in increased expression of and affects the localization of C1ORF116 protein (PMID 38598786)
- [Sodium Chloride co-treated with Furaldehyde] results in increased expression of C1ORF116 protein (PMID 38598786)
- [pyrogallol 1,3-dimethyl ether co-treated with Furaldehyde] results in decreased expression of and affects the localization of C6ORF132 protein (PMID 38598786)
- [Sodium Chloride co-treated with Furaldehyde] results in decreased expression of and affects the localization of C6ORF132 protein (PMID 38598786)
- [pyrogallol 1,3-dimethyl ether co-treated with Furaldehyde] results in increased expression of and affects the localization of CA2 protein (PMID 38598786)
- [Sodium Chloride co-treated with Furaldehyde] results in increased expression of and affects the localization of CA2 protein (PMID 38598786)
- [Sodium Chloride co-treated with Furaldehyde] results in increased expression of CA2 protein (PMID 38598786)
- [Sodium Chloride co-treated with Furaldehyde] results in decreased expression of CAD protein (PMID 38598786)
- [Sodium Chloride co-treated with Furaldehyde] results in increased expression of and affects the localization of CAD protein (PMID 38598786)
- [pyrogallol 1,3-dimethyl ether co-treated with Furaldehyde] results in increased expression of and affects the localization of CALD1 protein (PMID 38598786)
- [Sodium Chloride co-treated with Furaldehyde] results in increased expression of CALD1 protein (PMID 38598786)
- [Furaldehyde co-treated with pyrogallol 1,3-dimethyl ether] results in decreased expression of CALM1 protein (PMID 38598786)
- [Sodium Chloride co-treated with Furaldehyde] results in decreased expression of and affects the localization of CALM1 protein (PMID 38598786)
- [Sodium Chloride co-treated with Furaldehyde] results in decreased expression of CALM1 protein (PMID 38598786)
- [pyrogallol 1,3-dimethyl ether co-treated with Furaldehyde] results in decreased expression of and affects the localization of CALR protein (PMID 38598786)
- [Sodium Chloride co-treated with Furaldehyde] results in increased expression of CALU protein (PMID 38598786)
- [Sodium Chloride co-treated with Furaldehyde] results in decreased expression of CAMK2D protein (PMID 38598786)
- [Sodium Chloride co-treated with Furaldehyde] results in increased expression of and affects the localization of CAMK2D protein (PMID 38598786)
- [Furaldehyde co-treated with pyrogallol 1,3-dimethyl ether] results in decreased expression of CAND1 protein (PMID 38598786)
- [Sodium Chloride co-treated with Furaldehyde] results in decreased expression of CAND1 protein (PMID 38598786)
- [Sodium Chloride co-treated with Furaldehyde] results in increased expression of and affects the localization of CAND1 protein (PMID 38598786)
- [Sodium Chloride co-treated with Furaldehyde] results in decreased expression of and affects the localization of CANX protein (PMID 38598786)
- [Sodium Chloride co-treated with Furaldehyde] results in increased expression of CANX protein (PMID 38598786)
- [pyrogallol 1,3-dimethyl ether co-treated with Furaldehyde] results in increased expression of and affects the localization of CAP1 protein (PMID 38598786)
- [Sodium Chloride co-treated with Furaldehyde] results in increased expression of and affects the localization of CAP1 protein (PMID 38598786)
- [Sodium Chloride co-treated with Furaldehyde] results in increased expression of and affects the localization of CAPG protein (PMID 38598786)
- [Sodium Chloride co-treated with Furaldehyde] results in increased expression of CAPG protein (PMID 38598786)
- [pyrogallol 1,3-dimethyl ether co-treated with Furaldehyde] results in decreased expression of and affects the localization of CAPN1 protein (PMID 38598786)
- [Sodium Chloride co-treated with Furaldehyde] results in increased expression of and affects the localization of CAPN1 protein (PMID 38598786)
- [Sodium Chloride co-treated with Furaldehyde] results in increased expression of and affects the localization of CAPN2 protein (PMID 38598786)
- [Sodium Chloride co-treated with Furaldehyde] results in increased expression of and affects the localization of CAPNS1 protein (PMID 38598786)
- [Sodium Chloride co-treated with Furaldehyde] results in decreased expression of and affects the localization of CAPRIN1 protein (PMID 38598786)
- [Sodium Chloride co-treated with Furaldehyde] results in increased expression of and affects the localization of CAPZA1 protein (PMID 38598786)
- [Sodium Chloride co-treated with Furaldehyde] results in increased expression of CAPZB protein (PMID 38598786)
- [Furaldehyde co-treated with pyrogallol 1,3-dimethyl ether] results in decreased expression of CARHSP1 protein (PMID 38598786)
- [Sodium Chloride co-treated with Furaldehyde] results in decreased expression of and affects the localization of CARHSP1 protein (PMID 38598786)
- [Furaldehyde co-treated with pyrogallol 1,3-dimethyl ether] results in decreased expression of CARS1 protein (PMID 38598786)
- [pyrogallol 1,3-dimethyl ether co-treated with Furaldehyde] results in increased expression of and affects the localization of CARS1 protein (PMID 38598786)
- [Sodium Chloride co-treated with Furaldehyde] results in increased expression of and affects the localization of CARS1 protein (PMID 38598786)
- [Sodium Chloride co-treated with Furaldehyde] results in decreased expression of CASP1 protein (PMID 38598786)
- [Sodium Chloride co-treated with Furaldehyde] results in increased expression of and affects the localization of CASP1 protein (PMID 38598786)
- [Sodium Chloride co-treated with Furaldehyde] results in increased expression of CASP14 protein (PMID 38598786)
